klf9 (ZFIN:ZDB-GENE-060526-244)
GO-CAM causal activity model. Organism: Danio rerio.

Annotated activities:
- klf9 acts causally upstream of or within erythrocyte maturation [PMID 28972010]
- klf9 acts causally upstream of or within T cell proliferation [PMID 28972010]